Clozapine Long-Term Treatment Might Reduce Epigenetic Age Through Hypomethylation of Longevity Regulatory Pathways Genes
Clozapine Long-Term Treatment Might Reduce Epigenetic Age Through Hypomethylation of Longevity Regulatory Pathways Genes. Blanca Estela Pérez-Aldana, et al. Front Psychiatry. 2022;13:870656. PMC9157596, F4

Protein–protein interaction between gene products of the longevity regulating pathway. Clusters are colored based on the Search Tool for Retrieval of Interacting Genes/Proteins (STRING) analysis. The proteins involved in the longevity regulating pathway are highlighted in red and green colors (KEGG pathways: hsa04211 and hsa04213, respectively). In contrast, AMPK signaling proteins (hsa04152) and the insulin signaling pathway proteins (hsa04910) are shown in blue and yellow colors, respectively.

Candidate Homo sapiens genes, from OCR of the figure and alias matching: PRKAA1, PIK3R3, PIK3R1, PIK3CD, ADCY7, PRKAG1, ADCY3, CAT, ADCY6, ADCY1, PIK3CA, ADCY4, AKT2, PIK3R2, MTOR, ADCY9, ADCY2, INSR, IRS1, PRKAB1, PRKAB2, RPS6KB2, PRKAG2, PRKAA2, CREB3L2, FOXO1, CREB1, RPTOR, CREB3, FOXO3, ADIPOR1, ATF2, TSC1, BAX, ADIPOR2, PPARG, EHMT2, RHEB, EIF4EBP1, STK11, KL, EIF4E, SESN1, SESN2, ATF6B, SESN3, RB1CC1, CAMK4, ATF4, PRKACB, PRKACA, HRAS, TP53, APPL1, KRAS
Candidate Mus musculus genes, from OCR of the figure and alias matching: Prkaa1, Pik3r3, Pik3r1, Pik3cd, Adcy7, Prkag1, Adcy3, Cat, Adcy6, Adcy1, Pik3ca, Adcy4, Akt2, Pik3r2, Mtor, Adcy9, Adcy2, Insr, Irs1, Prkab1, Prkab2, Rps6kb2, Prkag2, Prkaa2, Creb3l2, Foxo1, Creb1, Rptor, Creb3, Foxo3, Adipor1, Creb3l4, Atf2, Tsc1, Bax, Adipor2, Pparg, Ehmt2, Rheb, Eif4ebp1, Stk11, Kl, Eif4e, Sesn1, Sesn2, Atf6b, Sesn3, Rb1cc1, Camk4, Atf4, Prkacb, Prkaca, Hras, Appl1, Eif4e2, Kras, Nras
